# The Bafilomycin A1 (Bafilomycin) Family (TC 2.B.8)

Transporter Classification Database family. Class 2: Electrochemical Potential-driven Transporters; subclass 2.B: Nonribosomally synthesized porters.

Bafilomycin A1 is a macrolide antibiotic from Streptomyces spp. known as an inhibitor of V-ATPases (Gagliardi et al., 1999). Bafilomycin A1 induces uptake of potassium ions by energized mitochondria and causes mitochondrial swelling, loss of membrane potential, uncoupling of oxidative phosphorylation, and inhibition of the maximal respiration rates. It also induced pyridine nucleotide oxidation. The mitochondrial effects provoked by nanomolar concentrations of bafilomycin A1 were connected to its activity as a potent, K+-specific ionophore. The K+ ionophoric activity of bafilomycin A1 was observed also in black lipid membranes. Bafilomycin A1 is a K+ carrier but not a channel former. Bafilomycin A1 is the first and currently unique macrolide antibiotic with K+ ionophoric properties. The novel properties of bafilomycin A1 may explain some of the biological effects of this plecomacrolide antibiotic, independent of V-ATPase inhibition (Teplova et al., 2007).

Bafilomycin A1 (BafA1), which is a member of the plecomacrolide sub-class of macrolide antibiotics, has differential, concentration-dependent effects on neuronal cell viability (Shacka et al., 2006). When used at high concentrations, BafA1 inhibits vacuolar ATPase (V-ATPase), promotes the accumulation of autophagic vacuoles and triggers Bax-dependent apoptosis. These effects are similar to those induced by the lysosomotropic agent chloroquine. Conversely, at concentrations below its reported ability to completely inhibit V-ATPase, BafA1 dramatically attenuates chloroquine-induced apoptosis. The protective effects of BafA1 appear to be independent of the chloroquine-induced accumulation of autophagosomes. Rather, BafA1 appears to inhibit events downstream of chloroquine-induced autophagosome accumulation, such as the loss of mitochondrial or lysosomal integrity. BafA1 inhibits the death of neurons induced by autophagic stress/inhibition. Neuroprotection against chloroquine-induced death is also provided by plecomacrolide antibiotics that are structurally similar to BafA1, including bafilomycin B1 and concanamycin A (Shacka et al., 2006).

The generalized reaction catalyzed by bafilomycin is: